Relations of Homo sapiens UPP2 in Recon X, through Pathway Commons
These relations were computed from reaction records, so a cited paper may support only one of the underlying steps.

UPP2 catalyses a step that follows the step catalysed by CDA [PMID 6087295, 7488099, 7923172, 8001985, 8422236, 9305963 and 7 more]; DPYD [PMID 1512248, 6087295, 7488099, 8221682, 9305963, 11278417 and 2 more]; MTHFS [PMID 3023765, 6087295, 9305963, 11278417, 12849978]; NT5C [PMID 6087295, 9305963, 10899995, 11278417, 12849978]; NT5C3A [PMID 7488099, 11278417, 11795870, 12084455, 12849978]; PGM1 [PMID 7488099, 11278417, 12084455, 12849978]; PNP [PMID 6087295, 7488099, 9030766, 9305963, 11278417, 12084455 and 3 more]; SLC28A2 [PMID 7488099, 11278417, 12084455, 12849978, 12856181]; SLC28A3 [PMID 7488099, 11278417, 12084455, 12849978, 12856181]; SLC29A1 [PMID 7488099, 10722669, 11278417, 12084455, 12838422, 12849978 and 1 more]; SLC29A2 [PMID 6087295, 7488099, 9305963, 10722669, 11278417, 12006583 and 3 more]; SLC29A3 [PMID 2925670, 7488099, 11278417, 12084455, 12838422, 12849978 and 1 more]; ST20 [PMID 3023765, 6087295, 9305963, 11278417, 12849978]; TYMP [PMID 718961, 6087295, 7028324, 9305963, 9693094, 11278417 and 1 more].
UPP2 catalyses a step that precedes the step catalysed by DPYD [PMID 1512248, 6087295, 7488099, 8083224, 8221682, 9305963 and 5 more]; MTHFS [PMID 3023765, 6087295, 9305963, 11278417, 12849978]; PGM1 [PMID 7488099, 11278417, 12084455, 12849978]; PNP [PMID 6087295, 7488099, 9030766, 9305963, 11278417, 12084455 and 3 more]; SLC29A1 [PMID 7488099, 10722669, 11278417, 12084455, 12838422, 12849978 and 1 more]; SLC29A2 [PMID 6087295, 7488099, 9305963, 10722669, 11278417, 12006583 and 3 more]; SLC29A3 [PMID 2925670, 7488099, 11278417, 12084455, 12838422, 12849978 and 1 more]; ST20 [PMID 3023765, 6087295, 9305963, 11278417, 12849978]; TK1 [PMID 6087295, 9305963, 9342341, 11278417, 12535661, 12849978]; TK2 [PMID 6087295, 9305963, 9342341, 11278417, 12535661, 12849978]; TYMP [PMID 718961, 6087295, 7028324, 9305963, 9693094, 11278417 and 1 more]; UCK1 [PMID 7488099, 8812458, 11278417, 11306702, 12084455, 12199906 and 1 more]; UCK2 [PMID 7488099, 8812458, 11278417, 11306702, 12084455, 12199906 and 1 more].
UPP2 controls consumption of 2'-deoxyuridine [PMID 6087295, 7488099, 9305963, 11278417, 12849978, 19291308]; 2-deoxy-D-ribofuranose 1-phosphate(2-) [PMID 6087295, 9305963, 11278417, 12849978]; alpha-D-ribose 1-phosphate(2-) [PMID 7488099, 11278417, 12084455, 12849978]; uracil [PMID 6087295, 7488099, 9305963, 11278417, 12084455, 12849978]; uridine [PMID 7488099, 11278417, 12084455, 12849978, 19291308].
UPP2 controls production of 2'-deoxyuridine [PMID 6087295, 9305963, 11278417, 12849978]; 2-deoxy-D-ribofuranose 1-phosphate(2-) [PMID 6087295, 7488099, 9305963, 11278417, 12849978, 19291308]; alpha-D-ribose 1-phosphate(2-) [PMID 7488099, 11278417, 12084455, 12849978, 19291308]; uracil [PMID 6087295, 7488099, 9305963, 11278417, 12084455, 12849978 and 1 more]; uridine [PMID 7488099, 11278417, 12084455, 12849978].